MNXR176234: RER2

Reaction: a di-trans, poly-cis-polyisoprenyl diphosphate + diphosphate = (2E,6E)-farnesyl diphosphate + isopentenyl diphosphate
Not balanced or not checked.
Compounds:
- a di-trans, poly-cis-polyisoprenyl diphosphate (MNXM11352; metacycM:Di-trans-poly-cis-polyprenyl-PP)
- diphosphate (MNXM11; chebi:33019), HO7P2, charge -3, SMILES [H]OP(=O)([O-])OP(=O)([O-])[O-]
- (2E,6E)-farnesyl diphosphate (MNXM1363833; chebi:175763), C15H25O7P2, charge -3, SMILES CC(C)=CCC/C(C)=C/CC/C(C)=C/COP(=O)([O-])OP(=O)([O-])[O-]
- isopentenyl diphosphate (MNXM83; chebi:128769), C5H9O7P2, charge -3, SMILES C=C(C)CCOP(=O)([O-])OP(=O)([O-])[O-]
EC numbers: 2.5.1.87 (ditrans,polycis-polyprenyl diphosphate synthase [(2E,6E)-farnesyl diphosphate specific])

The same reaction in each source database:
- ModelSEED rxn22275 (RER2; (2E,6E)-farnesyl-diphosphate:isopentenyl-diphosphate cistransferase (adding 10-55 isopentenyl units); ACPT; RXN-11963.c; Rer2p; Rer2p Z-prenyltransferase; Srt1p; Srt2p Z-prenyltransferase; dehydrodolichyl diphosphate synthase 1; ditrans,polycis-polyprenyl diphosphate synthase [(2E,6E)-farnesyl diphosphate specific]): Isopentenyldiphosphate + Farnesyldiphosphate = PPi + Di-trans-poly-cis-polyprenyl-PP
